Pathway figure: Hypoxic pulmonary vasoconstriction and their roles in pulmonary hypertension: new findings for an old problem
Paper: Mechanisms of hypoxic pulmonary vasoconstriction and their roles in pulmonary hypertension: new findings for an old problem. Jeremy P.T. Ward, et al. Curr Opin Pharmacol. ;9(3):287-296. PMC2692823, Figure 2
Automatic matches of the figure's words to Homo sapiens gene names (unchecked): TRPC6, KY, STIM1

Caption: Mechanisms that have been implicated in the hypoxia-induced elevation of [Ca2+]i, and their potential signalling pathways. Note that some mechanisms are probably only applicable to one phase of HPV (see text). Not shown for clarity: possibility of functionally different types of SOC and Ca2+ store. Note that Na+ entry via NSCC would also contribute to depolarisation. The boxes highlight studies from the last 2 years that address that pathway or channel. †: action of Mg2+ and ATP on KV channels depends on membrane potential (see text). DAG, diacylglycerol; cADPR, cyclic ADP ribose; depol, depolarization; KV, voltage-gated K+ channels; L-type, voltage-gated Ca2+ channels; NCX, Na+-Ca2+ exchanger; RyR, ryanodine receptors; SOC, store operated channels.
